Organism: Saccharomyces cerevisiae S288C
General function: pheromone-dependent signal transduction involved in conjugation with cellular fusion
Specific function: Receptor for the peptide pheromone a factor.

Pathways
Stress-activated signalling pathways: pheromone stress test 1 (PW012843)

Gene Ontology
Function: cytogamy; pheromone-dependent signal transduction involved in conjugation with cellular fusion; mating-type a-factor pheromone receptor activity; integral component of plasma membrane

Protein: Pheromone a factor receptor (STE3, YKL178C, UniProt P06783)